1-Methyl-4-phenyl-1,2,3,6-tetrahydropyridine
Carassius auratus, Comparative Toxicogenomics Database, MeSH D015632

1-Methyl-4-phenyl-1,2,3,6-tetrahydropyridine results in increased expression of mRNA:
- GAD1 (PMID 15363887)
